Relations of Homo sapiens CPXM2 in Comparative Toxicogenomics Database, through Pathway Commons
This database curates links between chemicals and genes. Its gene-to-gene pairs are inferred by rule, often only because both genes are linked to the same chemical, so the cited papers may not show a direct effect.

CPXM2 has its expression controlled by EGF [PMID 24758408]; NOG [PMID 27188386].
CPXM2 is affected by 17beta-estradiol [PMID 24758408]; CGP 52608 [PMID 28238834]; N(alpha)-methyl-L-tryptophan [PMID 31054353]; benzo[a]pyrene [PMID 27901495]; bis(2-ethylhexyl) phthalate [PMID 31163220]; calcitriol [PMID 26485663]; dioxygen [PMID 26516004]; dorsomorphin [PMID 27188386]; doxorubicin [PMID 29803840]; entinostat [PMID 26272509, 27188386]; lead(0) [PMID 31636367]; mercury dibromide [PMID 26272509, 27188386]; panobinostat [PMID 26272509, 27188386]; pentane-2,3-dione [PMID 30710127]; permethrin [PMID 37047231]; phenylmercury acetate [PMID 26272509, 27188386]; propanal [PMID 26079696]; silicon dioxide [PMID 23806026]; trichostatin A [PMID 24935251, 26272509, 27188386]; triclosan [PMID 29596926, 30510588]; valproic acid [PMID 24383497, 25979313, 26272509, 27188386, 28001369, 29154799 and 1 more].
CPXM2 is in a complex with RORA.